A drug

Properties
- Formula: C17H25N3O
- Exact mass: 287.1998
- Mol weight: 287.40

Efficacy
- Analgesic, Anti-inflammatory, Smooth muscle relaxant

Name of this drug: Proxazole (USAN/INN)
KEGG drug D05644

Classification
- Anatomical Therapeutic Chemical (ATC) classification > A ALIMENTARY TRACT AND METABOLISM > A03 DRUGS FOR FUNCTIONAL GASTROINTESTINAL DISORDERS > A03A DRUGS FOR FUNCTIONAL GASTROINTESTINAL DISORDERS > A03AX Other drugs for functional gastrointestinal disorders > A03AX07 Proxazole

Comment
- ATC code: A03AX07
- Chemical structure group: DG00048

Cross-references
- CAS: 5696-09-3
- PubChem: 47207306
- LigandBox: D05644
- NIKKAJI: J8.051I
